Left side:
- L-mannopyranose (inside): CHEBI:37677; formula C6H12O6, charge 0; SMILES OC[C@@H]1OC(O)[C@H](O)[C@H](O)[C@H]1O
- H(+) [hydron] (inside): CHEBI:15378; formula H, charge 1; SMILES [H+]
Right side:
- L-mannopyranose (outside): CHEBI:37677; formula C6H12O6, charge 0; SMILES OC[C@@H]1OC(O)[C@H](O)[C@H](O)[C@H]1O
- H(+) [hydron] (outside): CHEBI:15378; formula H, charge 1; SMILES [H+]
Reaction SMILES (left to right): OC[C@@H]1OC(O)[C@H](O)[C@H](O)[C@H]1O.[H+]>>OC[C@@H]1OC(O)[C@H](O)[C@H](O)[C@H]1O.[H+]
Status: approved, transport across a membrane, chemically balanced.

Enzymes curated in Swiss-Prot (1 proteins, 1 organisms):
- Escherichia coli (strain K12): rhaT, L-rhamnose-proton symporter (P27125; physiological direction right-to-left; experimental; PMID:8384447)

Literature: PMID:8384447

These participants make up RHEA:70991: L-mannopyranose(in) + H(+)(in) = L-mannopyranose(out) + H(+)(out)
